MNXR169663: reaction in the MetaNetX namespace

Reaction: (8Z,11Z,14Z)-eicosatrienoate + O2 = 10-hydroperoxy-(8Z,11Z,14Z)-eicosatrienoate
Mass and charge balanced.
Compounds:
- (8Z,11Z,14Z)-eicosatrienoate (MNXM1370278; chebi:71589), C20H33O2, charge -1, SMILES CCCCC/C=C\C/C=C\C/C=C\CCCCCCC(=O)[O-]
- O2 (MNXM735438; chebi:15379), O2, charge 0, SMILES O=O
- 10-hydroperoxy-(8Z,11Z,14Z)-eicosatrienoate (MNXM163095; chebi:134052), C20H33O4, charge -1, SMILES CCCCC/C=C\C/C=C\C(/C=C\CCCCCCC(=O)[O-])OO

The same reaction in each source database:
- Rhea 51328: (8Z,11Z,14Z)-eicosatrienoate + O2 = 10-hydroperoxy-(8Z,11Z,14Z)-eicosatrienoate
